Regulator: AKAP8L (A-kinase anchoring protein 8 like)
Species: Homo sapiens
Database: CollecTRI2
Regulator class: DNA-binding transcription factor
Content: signed links from curated resources and from text mining of abstracts (ExTRI2); counts in brackets are statements of an increase or a decrease

Activated targets (1):
- SCD (stearoyl-CoA desaturase): ExTRI2; PMID 36522343

Targets with no sign in the literature, given a positive sign by the database's default rules (1):
- AKAP8 (A-kinase anchoring protein 8): ExTRI2; PMID 10761695
